vancomycin resistance I in an organism that the file does not name
Subsystem of OptFlux repository model iCyc792, a genome-scale metabolic model of an organism that the file does not name. It holds 1 reaction and 1 gene.
The model file names no subsystems; reactions are grouped by the subsystem or pathway that their identifiers have in BiGG, VMH, KEGG or MetaCyc, so a group may be only a fragment of its pathway.

- H2O + Ala-Ala -> 2 D-Alanine in the cytosol. D-Ala-D-Ala dipeptidase (EC 3.4.13.22, 3.4.17.14), encoded by PCC7424_4557.